IVNS1ABP (influenza virus NS1A binding protein)
Signalling relations curated in SPIKE. Organism: Homo sapiens.

- Interacts with: CHD3 (IP) [PMID 16169070]; TRA2B (IP) [PMID 16169070]; PFN2 (IP) [PMID 16169070]; VIM (IP) [PMID 16169070]